Organism: Homo sapiens

Regulation collected from pathway and interaction resources:
1. MAPK8 (Mitogen-activated protein kinase 8) inhibits [this gene product] [ACSN, HPRD, PhosphoSite, REACH, SIGNOR, SPIKE, iPTMnet; PMID 15611655, 15708980, 16984892, 17496919, 19591900, 19616017, 19788416, 20054826, 20220133, 20512932, 21372320, 21438496, 8608010, 14567915, 23762064, 28532298]
2. MAPK9 (Mitogen-activated protein kinase 9) acts on [this gene product] [ACSN, Sparser; PMID 15611655, 15708980, 16984892, 17496919, 19591900, 19616017, 19788416, 20054826, 20220133, 20512932, 21372320, 21438496, 8608010, 21224849]
3. HIPK2 (Homeodomain-interacting protein kinase 2) inhibits (majority of sources) or activates [this gene product] [HPRD, PhosphoSite, REACH, SIGNOR, SPIKE, SignaLink3, Sparser, Wang, dbPTM, iPTMnet; PMID 15708980, 22649776, 22889244, 23291169, 27689990, 28532298, 33613771, 19788416, 14567915, 23331499]
4. ATM (Serine-protein kinase ATM) acts on [this gene product] [ACSN, SPIKE; PMID 11877377, 12607003, 15459660, 15964794, 16163361, 17303408, 23847781, 9858600, 17525332]
5. ZEB2 (Zinc finger E-box-binding homeobox 2) activates [this gene product] [BioGRID, HINT, HPRD, LMPID, Lit-BM-17, SIGNOR; PMID 12714599, 31041561, 33961781, 35016035, 35271311, 16061479, 24722188, 26186194, 12743039]
6. PAK1 (Serine/threonine-protein kinase PAK 1) activates (majority of sources) or inhibits [this gene product] [PhosphoSite, REACH, RLIMS-P, SIGNOR, SPIKE, Sparser, Wang, iPTMnet; PMID 12872159, 23291169, 16999872, 20361981, 28007610, 29597073, 32075774, 18354494]
7. HDAC1 (Histone deacetylase 1) activates [this gene product] [BioGRID, HINT, HPRD, SPIKE, Wang; PMID 9650586, 11022042, 23752268, 28947780, 31041561, 35271311, 16713569]
8. MECOM (Histone-lysine N-methyltransferase MECOM) activates [this gene product] [HINT, HPRD, LMPID, SPIKE, Wang; PMID 11313276, 23858473, 31041561, 33961781, 11328817, 11965542, 16713569]
9. APC (Adenomatous polyposis coli protein) activates [this gene product] [Cui2007, HINT, HPRD, InnateDB, SPIKE, Wang; PMID 15525529, 26496610, 31041561, 33961781, 35016035]
10. NCOR2 (Nuclear receptor corepressor 2) activates [this gene product] [SignaLink3; PMID 16287852, 23331499]
11. SUMO1 (Small ubiquitin-related modifier 1) activates [this gene product] [Cui2007, HPRD-phos, Wang; PMID 12679040, 12769861]
12. AKT1 (RAC-alpha serine/threonine-protein kinase) inhibits [this gene product] [SIGNOR; PMID 20361981]
13. BCORL1 (BCL-6 corepressor-like protein 1) activates [this gene product] [SIGNOR; PMID 17379597]
14. BMPR2 (Bone morphogenetic protein receptor type-2) acts on [this gene product] [HPRD, PhosphoPoint; PMID 15188402]
15. MCRIP1 (Mapk-regulated corepressor-interacting protein 1) inhibits [this gene product] [SIGNOR; PMID 25728771]
16. NOS1 (Nitric oxide synthase 1) activates [this gene product] [Cui2007, HPRD, Wang; PMID 11590170]
17. PRKAA1 (5'-AMP-activated protein kinase catalytic subunit alpha-1) inhibits [this gene product] [PhosphoSite, RLIMS-P, SIGNOR, iPTMnet; PMID 23291169]
18. PRKAA1+PRKAA2+PRKAB1+PRKAB2+PRKAG1+PRKAG2+PRKAG3 complex inhibits [this gene product] [SIGNOR; PMID 23291169]
19. PRKAG2 (5'-AMP-activated protein kinase subunit gamma-2) acts on [this gene product] [SIGNOR; PMID 23291169]
20. TBL1Y (F-box-like/WD repeat-containing protein TBL1Y) inhibits [this gene product] [SIGNOR; PMID 18374649]
21. Signalling regulators without a cited paper, each activates [this gene product]: CDK4 [PhosphoNetworks, Wang]; CSNK1A1, FZD1, GHRH, LRP6, PTK6, RPS6KA2, RUNX1, STK16, UBA1, UBE2A, UBE3A, WNT1 [Wang]
22. Signalling regulators without a cited paper, each inhibits [this gene product]: NLK [Wang]
23. Signalling regulators without a cited paper, each acts on [this gene product]: PAK6, PRKACA [PhosphoSite]
24. AR (Androgen receptor) regulates transcription of [this gene product] [HTRIdb; PMID 20610535]
25. ESR1 (Estrogen receptor) regulates transcription of [this gene product] [HOCOMOCO, HTRIdb, PAZAR, DoRothEA confidence C; PMID 18414489]
26. hsa-miR-539-3p targets the mRNA of [this gene product] [miRTarBase; PMID 31933979]
27. Phosphorylation at Ser100 by PAK6 [PhosphoSite]
28. Phosphorylation at Thr144 by PRKACA [PhosphoSite]
29. Phosphorylation at Ser158 by PAK1 [PhosphoSite, REACH, RLIMS-P, SIGNOR, Sparser; PMID 12872159, 16999872, 20361981, 28007610, 29597073, 32075774]; PRKAA1 [PhosphoSite, RLIMS-P, SIGNOR; PMID 23291169]; PRKAG2 [SIGNOR; PMID 23291169]; PRKAG1 [SIGNOR; PMID 23291169]; PRKAG3 [SIGNOR; PMID 23291169]; PRKAB1 [SIGNOR; PMID 23291169]; PRKAB2 [SIGNOR; PMID 23291169]; PRKAA2 [SIGNOR; PMID 23291169]; PAK6 [PhosphoSite]
30. Sumoylation at Lys417 by SUMO1 [HPRD; PMID 12679040, 12769861]
31. Phosphorylation at Ser422 by HIPK2 [HPRD, PhosphoSite, REACH, SIGNOR, Sparser, dbPTM; PMID 15708980, 22649776, 22889244, 23291169, 27689990, 28532298, 33613771, 14567915]; MAPK8 [HPRD, PhosphoSite, REACH, SIGNOR; PMID 16984892, 23762064, 28532298]
32. Binding partners, no direction known: ACTL6B [HPRD, Lit-BM-17; PMID 12565893]; BRCA1 [DIP, HPRD, SPIKE; PMID 11751867, 10196224, 16713569]; CBX4 [BioGRID, HINT, HPRD, IntAct, Lit-BM-17; PMID 12679040, 12829790, 20098713, 33961781, 9858600, 15592428, 11583618, 20361981, 26186194]; CREBBP [Cui2007, HPRD, Wang; PMID 15834423]; [this gene product] [HINT, HPRD, IntAct, Lit-BM-17, NetPath; PMID 31041561, 11313276, 21988832, 24722188, 25416956, 27107012, 31515488, 19754958, 12711682]; CTBP2 [HINT, HPRD, IntAct, Lit-BM-17, SPIKE, Wang; PMID 26496610, 28947780, 31041561, 33961781, 35016035, 35271311, 36414381, 9858600, 21988832, 24722188, 25416956, 27107012, 31515488, 26186194, 16713569]; CTNNB1 [Cui2007, HINT, InnateDB, Wang; PMID 15525529, 31041561]; FOXP1 [HPRD, SPIKE; PMID 14701752]; FOXP2 [HINT, IntAct, Lit-BM-17; PMID 14701752, 24722188, 25416956, 27107012]; HDAC2 [HINT, HPRD, SPIKE, Wang; PMID 17967884, 28947780, 31041561, 35271311, 10766745, 11022042, 16713569]; HDAC9 [HPRD, SPIKE; PMID 11022042, 16713569]; HEMGN [HINT, InnateDB, Lit-BM-17; PMID 24740910, 21988832]; HIC1 [HINT, HPRD, Lit-BM-17; PMID 16762039, 17213307, 19486893, 12052894]; HTT [HPRD, SPIKE; PMID 11739372, 16713569]; IKZF1 [HINT, HPRD, IntAct, LMPID, Lit-BM-17, SPIKE; PMID 10766745, 24722188, 27107012, 21900206, 16713569]; IKZF4 [Lit-BM-17, SPIKE; PMID 12444977, 16713569]; KAT2B [HINT, HPRD; PMID 15834423, 9824164]; KLF12 [HPRD, IntAct; PMID 11373277, 24722188, 25416956, 27107012]; LCOR [HINT, IntAct, LMPID, Lit-BM-17; PMID 12535528, 31041561, 33961781, 35271311, 20211142, 24722188, 26186194, 27705803]; LCORL [HINT, IntAct, Lit-BM-17; PMID 31041561, 33961781, 21900206, 24722188, 26186194]; LMO4 [DIP, Lit-BM-17, SPIKE; PMID 11751867, 16713569]; NOL4 [HINT, IntAct, Lit-BM-17; PMID 33961781, 24722188, 25416956, 26186194]; NOL4L [HINT, Lit-BM-17; PMID 31041561, 33961781, 24722188, 26186194]; PNN [HPRD, InnateDB; PMID 15542832]; RB1 [HINT, HPRD, SPIKE; PMID 33961781, 35016035, 11583618, 16713569]; RBBP4 [HINT, Wang; PMID 31041561, 35271311]; RBBP8 [DIP, HINT, HPRD, IntAct, LMPID, Lit-BM-17, SPIKE; PMID 10449734, 26807646, 10196224, 16287852, 9535825, 11313276, 16713569]; SIN3A [HPRD, Wang; PMID 10766745]; TCF4 [Lit-BM-17, SPIKE, Wang; PMID 20211142, 24722188, 12711682]; TGIF1 [HINT, HPRD, LMPID, Lit-BM-17, SPIKE, Wang; PMID 10995736, 25910212, 16713569]
33. Binding partners, no direction known: THAP11 [HINT, InnateDB, IntAct, Lit-BM-17; PMID 31041561, 33961781, 21988832]; TLE1 [Cui2007, Wang]; ZBTB18 [HINT, IntAct; PMID 33961781, 36414381, 24722188]; ZEB1 [Cui2007, HINT, HPRD, IntAct, SPIKE, Wang; PMID 10359772, 10567582, 31041561, 33961781, 35016035, 35271311]; ZFPM2 [HPRD, SPIKE; PMID 10438528, 16713569]; ZNF516 [HINT, IntAct; PMID 28947780, 31041561, 33961781, 35271311]

Intercellular roles and location: intracellular
SIGNOR pathways: Acute Myeloid Leukemia
NetPath pathways: Epidermal growth factor receptor (EGFR); Wnt
SignaLink pathways: Notch

Target: CTBP1
Identifier: Q13363
Protein name: C-terminal-binding protein 1